Sensor-like histidine kinase RcsD (rcsD, b2216, UniProt P39838)

Organism: Escherichia coli K-12 MG1655
EC: 2.7.2.-
Location: Cell inner membrane; Multi-pass membrane protein (Probable)
General function: Signal transduction mechanisms
Specific function: May serves as a phosphotransfer intermediate between RcsC and RcsB. It may acquire a phosphoryl group at His-842 from RcsC 'Asp-866' and transmit it to 'Asp-56' of RcsB